MOCO_RNA_motif - Alteromonadales
Alteromonadales, RegPrecise 3

Biological process: Molybdenum homeostasis; Molybdopterin biosynthesis
Effector: Molybdenum
Regulator family: RF01055
Regulator type: RNA regulatory element
Genomes: Colwellia psychrerythraea 34H (9 genes); Alteromonas macleodii 'Deep ecotype' (6 genes); Pseudoalteromonas atlantica T6c (8 genes)

Regulated gene orthologs, most conserved first:
- moaA (Molybdenum cofactor biosynthesis protein MoaA): 3 of 3 genomes (CPS_4633, MADE_03862, Patl_2160)
- mobB (Molybdopterin-guanine dinucleotide biosynthesis protein MobB): 3 of 3 genomes (CPS_4634, MADE_03861, Patl_2159)
- moaB (Molybdenum cofactor biosynthesis protein MoaB): 3 of 3 genomes (CPS_4635, MADE_03860, Patl_2158)
- moaC (Molybdenum cofactor biosynthesis protein MoaC): 3 of 3 genomes (CPS_4636, MADE_03859, Patl_2157)
- moaD (Molybdenum cofactor biosynthesis protein MoaD): 3 of 3 genomes (CPS_4637, MADE_03858, Patl_2156)
- moaE (Molybdenum cofactor biosynthesis protein MoaE): 3 of 3 genomes (CPS_4638, MADE_03857, Patl_2155)
- modA (Molybdenum ABC transporter, periplasmic molybdenum-binding protein ModA (TC 3.A.1.8.1)): 2 of 3 genomes (CPS_4639, Patl_2154)
- modB (Molybdenum transport system permease protein ModB (TC 3.A.1.8.1)): 2 of 3 genomes (CPS_4640, Patl_2153)
- modC (Molybdenum transport ATP-binding protein ModC (TC 3.A.1.8.1)): 1 of 3 genomes (CPS_4641)
